G protein signaling pathways
Organism: Canis familiaris. WikiPathways WP1165.
This pathway was inferred from Homo sapiens pathway WP35(r20751)] with a 85% conversion rate.
Classified as: G protein mediated signaling pathway

G proteins, short for guanine nucleotide-binding proteins, are a family of proteins involved in second messenger cascades.
G proteins are so called because they function as "molecular switches". They alternate from 'inactive' guanosine diphosphate (GDP) to 'active' guanosine triphosphate (GTP), which is a binding state, and which proceeds to regulate downstream cell processes.

Source: Wikipedia

How the pathway is wired:
- (GNAS, GNAL) -> (ADCY3, ADCY5, ADCY4, Adcy6, ADCY2, ADCY9, ADCY1, ADCY8, ADCY7)
- (ADCY3, ADCY5, ADCY4, Adcy6, ADCY2, ADCY9, ADCY1, ADCY8, ADCY7) -> cAMP
- cAMP -> (PRKAR2B, PRKAR1B, PRKAR1A, PRKACB, PRKAR2A (SLC25A20), PRKACA, PRKACG)
- (PRKAR2B, PRKAR1B, PRKAR1A, PRKACB, PRKAR2A (SLC25A20), PRKACA, PRKACG) -> Transcription (dashed line)
- (GNAO1, GNAZ, GNAI1, GNAI3, GNAI2) -| (ADCY3, ADCY5, ADCY4, Adcy6, ADCY2, ADCY9, ADCY1, ADCY8, ADCY7)
- (GNAO1, GNAZ, GNAI1, GNAI3, GNAI2) -> KCNJ3
- (GNAQ, GNA14, GNA11, GNA15) -> PLCB3
- PLCB3 -> DAG (dashed line)
- PLCB3 -> IP3
- PLCB3 -> (RRAS, NRAS, HRAS) (dashed line)
- DAG -> (PRKCD, PRKCB, PRKCH, PRKD1, PRKD3, PRKCQ, PRKCE, PRKCG, PRKCA, PRKCI, PRKCZ)
- (PRKCD, PRKCB, PRKCH, PRKD1, PRKD3, PRKCQ, PRKCE, PRKCG, PRKCA, PRKCI, PRKCZ) -> Cell Response (dashed line)
- IP3 -> ITPR1
- ITPR1 -> Ca²⁺
- Ca²⁺ -> (PRKCD, PRKCB, PRKCH, PRKD1, PRKD3, PRKCQ, PRKCE, PRKCG, PRKCA, PRKCI, PRKCZ)
- Ca²⁺ -> (PPP3CC, PPP3CA)
- Ca²⁺ -> CALM1
- (PPP3CC, PPP3CA) -> Transcription (dashed line)
- CALM1 -> Cell Response (dashed line)
- (GNA13, GNA12) -> ARHGEF1
- ARHGEF1 -> RHOA
- RHOA -> SLC9A1 (dashed line)
- SLC9A1 -> Cytoskeletal Changes (dashed line)
- cAMP Phosphodiesterases -| cAMP

Also drawn, without a connecting line: (AKAP8, AKAP1, AKAP5, AKAP7, AKAP3, AKAP6, AKAP13, AKAP12, AKAP4, AKAP11, AKAP2, AKAP10, AKAP9); (PDE7B, PDE4A, PDE1B, PDE4D, PDE8B, PDE1A, PDE1C, PDE8A, PDE4C, PDE4B, PDE7A); (GNG10, GNG12, GNG11, LOC611349 (GNG13), GNGT1, GNGT2, GNG8, GNG7, GNG5, GNG3, GNG4); (GNB3, GNB2, GNB5, GNB1)

Members (89): PRKAR2B, GNG10, PDE7B, ADCY3, ADCY5, GNG12, GNG11, AKAP8, PPP3CC, AKAP1, PRKAR1B, GNAS, PRKCD, GNB3, PDE4A, PDE1B, GNAQ, GNAO1, PDE4D, PRKCB, RRAS, GNA14, AKAP5, GNAZ, ADCY4, PDE8B, NRAS, GNG13, GNGT1, GNB2, PRKAR1A, GNA11, PRKCH, PPP3CA, GNAI1, CALM1, PRKACB, SLC25A20, GNB5, KCNJ3, PLCB3, AKAP7, GNA13, ADCY6, AKAP3, PDE1A, PDE1C, ADCY2, GNAL, PRKD1, PRKD3, ADCY9, AKAP6, ADCY1, AKAP13, GNA15, PDE8A, AKAP12, RHOA, AKAP4, GNAI3, AKAP11, GNGT2, PRKCQ, PDE4C, GNG8, PRKCE, GNG7, PRKCG, GNB1, PRKCA, PRKCI, GNG5, GNG3, HRAS, PRKCZ, ARHGEF1, AKAP10, ADCY8, ADCY7, PRKACA, PDE4B, PDE7A, AKAP9, GNG4, GNA12, ITPR1, SLC9A1, GNAI2

Compounds: IP3, Ca²⁺, DAG, cAMP

Diagram labels: G12/13; G beta; AKAPs; G gamma; Adenylate Cyclases; Protein Kinase C; Phosphatase 2B; Protein Kinase A
References:
- Neves SR et al. (2002) G protein pathways. Science. PMID 12040175
- Stryer L et al. (1986) G proteins: a family of signal transducers. Annu Rev Cell Biol. PMID 3103658